# L-aspartate:oxygen oxidoreductase
KEGG reaction R00481

[Equation]
L-Aspartate + Oxygen <=> Iminoaspartate + Hydrogen peroxide

[Compounds]
- Oxygen (C00007, O2)
- Hydrogen peroxide (C00027, H2O2)
- L-Aspartate (C00049, C4H7NO4)
- Iminoaspartate (C05840, C4H5NO4)

[Substrate-product pairs]
- L-Aspartate / Iminoaspartate (RC02566)
- Oxygen / Hydrogen peroxide (RC02755)

[Pathways]
- Nicotinate and nicotinamide metabolism (map00760)
- Metabolic pathways (map01100)
- Biosynthesis of cofactors (map01240)

[Modules]
- NAD biosynthesis, aspartate => quinolinate => NAD (M00115)

[Enzymes]
- L-aspartate oxidase (EC 1.4.3.16)

[Orthologs]
- L-aspartate oxidase (nadB, K00278): Arabidopsis AO; E. coli nadB

[Comment]
- iminoaspartate can either be hydrolysed (see R00357) or can be used by ec 2.5.1.72 (see R04292)

[Cross-references]
- RHEA: 25879
